# L-erythrulose 1-kinase
KEGG ortholog K20901
Symbol: lerK
EC: 2.7.1.209

## Reactions catalysed
ATP + L-Erythrulose <=> ADP + Erythrulose 1-phosphate (R11460)

## Functional classification
KEGG Orthology (KO) > Not Included in Pathway or Brite > Unclassified: metabolism > Enzymes with EC numbers
Enzymes > 2. Transferases > 2.7  Transferring phosphorus-containing groups > 2.7.1  Phosphotransferases with an alcohol group as acceptor > 2.7.1.209  L-erythrulose 1-kinase

## Cross-references
COG: COG2376

## References
Huang H et al. A General Strategy for the Discovery of Metabolic Pathways: d-Threitol, l-Threitol, and Erythritol Utilization in Mycobacterium smegmatis. J Am Chem Soc 137:14570-3 (2015) doi:10.1021/jacs.5b08968
Huang H et al. Correction to "A General Strategy for the Discovery of Metabolic Pathways: D-Threitol, L-Threitol, and Erythritol Utilization in Mycobacterium smegmatis". J Am Chem Soc 138:4267 (2016) doi:10.1021/jacs.6b01906
